References for The Nucleic Acid Transmembrane Transporter (NATT) Families (TC 9.C.27)

Dowdy, S.F. (2017). Overcoming cellular barriers for RNA therapeutics. Nat Biotechnol 35: 222-229.
Duncan, R. (2003). The dawning era of polymer therapeutics. Nat Rev Drug Discov 2: 347-360.
Furukawa, K., M. Tanaka, and M. Oba. (2020). siRNA delivery using amphipathic cell-penetrating peptides into human hepatoma cells. Bioorg Med Chem 28: 115402.
Ge, Y., W. Li, J. Tian, H. Yu, Z. Wang, M. Wang, and Z. Dong. (2024). Single-Stranded Nucleic Acid Transmembrane Molecular Carriers Based on Positively Charged Helical Foldamers. Adv Sci (Weinh) 11: e2400678.
Li, Y. and R. Schulman. (2019). Talking across the membrane. Nat Chem 11: 18-20.
Mitchell, M.J., M.M. Billingsley, R.M. Haley, M.E. Wechsler, N.A. Peppas, and R. Langer. (2021). Engineering precision nanoparticles for drug delivery. Nat Rev Drug Discov 20: 101-124.
Thomsen, R.P., M.G. Malle, A.H. Okholm, S. Krishnan, S.S. Bohr, R.S. Sørensen, O. Ries, S. Vogel, F.C. Simmel, N.S. Hatzakis, and J. Kjems. (2019). A large size-selective DNA nanopore with sensing applications. Nat Commun 10: 5655.
Winkle, M., S.M. El-Daly, M. Fabbri, and G.A. Calin. (2021). Noncoding RNA therapeutics - challenges and potential solutions. Nat Rev Drug Discov 20: 629-651.